probable aldehyde dehydrogenase (PA0747)

Organism: Pseudomonas aeruginosa PAO1
Location: Cytoplasmic
General function: metabolic process, oxidation-reduction process
Specific function: oxidoreductase activity, oxidoreductase activity, acting on the aldehyde or oxo group of donors, NAD or NADP as acceptor, methylmalonate-semialdehyde dehydrogenase (acylating) activity

Reactions:
2-Me-Branched-234-Sat-FALD + NAD+ + Water => 2-Me-Branched-234-Sat-FA + NADH + Hydrogen ion
Odd-Straight-Chain-234-Sat-FALD + NAD+ + Water => Odd-Straight-Chain-234-Sat-FA + NADH + Hydrogen ion
Aldehydes + NAD+ + Water => Carboxylates + NADH + Hydrogen ion
Aldehydes + NADP+ + Water => Carboxylates + NADPH + Hydrogen ion

Gene Ontology:
Function: oxidoreductase activity; oxidoreductase activity, acting on the aldehyde or oxo group of donors, NAD or NADP as acceptor; methylmalonate-semialdehyde dehydrogenase (acylating) activity
Process: metabolic process; oxidation-reduction process